Pathway figure: TRAF6 in T lymphocyte activation and differentiation
Paper: Tumor necrosis factor receptor associated factor 6 (TRAF6) regulation of development, function, and homeostasis of the immune system. Matthew C. Walsh, et al. Immunol Rev. ;266(1):72-92. PMC4799835, F3
Automatic matches of the figure's words to Homo sapiens gene names (unchecked): TGFBR1, CD28, TRAF6, FOXP3, MTOR, SMAD2, SMAD3, GATA3
Automatic matches of the figure's words to Mus musculus gene names (unchecked): Tgfbr1, Cd28, act, Traf6, Foxp3, Mtor, Smad2, Smad3

Caption: TRAF6 in T lymphocyte activation and differentiation. (A) Upon TCR stimulation, TRAF6 negatively regulates PI3K-Akt activation and restrains IL-2 production and proliferation by enforcing a requirement for costimulation. Absence of TRAF6 expression results in T cells that are refractory to Treg-mediated suppression, and that resist anergy induction in a manner associated with decreased expression of the pro-anergy factor Cbl-b. TCR-dependent activation of NFκB is critical for both T cell activation and differentiation, and currently conflicting evidence exists regarding the requirement for TRAF6 for activation of this pathway. (B) OX40-triggered TRAF6-dependent non-canonical NFκB activation, in combination with TGF-β and IL-4, is important for Th9 cell differentiation. TRAF6 activates NIK, which mediates the processing of p100 to p52, leading to generation of p52-RelB complexes. OX40-OX40L-dependent Th9 polarization is independent of PU.1, a key transcription factor for Th9 cells. (C) TRAF6 is an important regulator of IL-17R signaling as well as Th17 differentiation. TRAF6 is recruited to IL-17 receptor and activated through Act1, an adaptor protein and E3 ubiquitin ligase, and subsequently transduces signals to activates NFκB and MAPK pathways. TRAF6 also functions as an inhibitor of TGF-β-induced Smad2/3 activation, and TRAF6ΔT T cells cultured under Th17 conditions with TGF-β and IL-6 exhibit increased Th17 differentiation due to enhanced TGF-β-mediated inhibition of expression of IL-2. (D) TRAF6 is essential in memory CD8+ T cell differentiation in response to listeria infection. TRAF6ΔT CD8+ T cells fail to differentiate into memory cells following normal primary expansion. This defect can be mitigated by pharmacologically enhancing AMPK activity, or by inhibiting mTOR activity. As a process regulated downstream of AMPK, fatty acid oxidation levels may function as cellular rheostat for determining memory precursor potential.
